Purine synthesis and its dependency on mitochondrial metabolism
Metabolic channeling: predictions, deductions, and evidence. Vidhi Pareek, et al. Mol Cell. ;81(18):3775-3785. PMC8485759, F4

(a)De novo purine biosynthesis (DNPB) converts phosphoribosyl pyrophosphate (PRPP) to inosine monophosphate (IMP) which is bifurcated into the products adenosine monophosphate (AMP) and guanosine monophosphate (GMP) employing nine enzymes: amidophosphoribosyl transferase (PPAT), trifunctional phosphoribosylglycinamide formyltransferase (GART), phoshoribosylformylglycinimidine transferase (PFAS/ FGAMS), bifunctional phosphoribosylaminoimidazole carboxylase and phosphoribosyl aminoimidazole succinocarboxamide synthase (PAICS), bifunctional adenylosuccinate lyase (ADSL), bifunctional 5-aminoimidazole-4-carboxamide nucleotide formyltransferase/ IMP cyclohydroxylase (ATIC), adenylosuccinate synthetase (ADSS), IMP dehydrogenase (IMPDH), GMP synthetase (GMPS). Generation of the pathway substrates glycine (Gly), aspartic acid (Asp), and cofactor N 10formyl-tetrahydrofolate (N10 formyl THF) depends on mitochondrial metabolism. Solid arrows: single reaction step, dashed arrows: multiple steps in the cascade. (b) Under purine depletion, HeLa cells perform diffusive DNPB with only a low flux contribution. Abbreviations: 5-phosphoribosylamine (5-PRA) and glycinamide ribonucleotide (GAR). (c) Channeled synthesis utilizing mitochondria (labeled in red) associated purinosomes (labeled in green) visualized by fluorescence imaging in HeLa cells is the major contributor to the overall DNPB flux. Note the inclusion in the purinosome of methylenetetrahydrofolate dehydrogenase/cyclohydrolase (cytosolic isoform MTHFD1). The factors responsible for stabilizing purinosomes on mitochondrial membranes are not yet known.

Text mining of the figure suggests these Homo sapiens genes: GMPS, ATIC, ADSL, PAICS, GART, PPAT, MTHFD1
